Organism: Homo sapiens

Complexes listed under this subunit:
1. [this subunit] x6 [PDB; PDB:2wh5]

Subunit: ACBD4